Caption: Mechanisms of diabetes-induced kidney injury. Every box represents one mechanism of diabetes-associated kidney injury with the respective causes. Connected to each box the clinical effect of the pathophysiologic pathway. The Figure was created with BioRender.com. RAAS, renin-angiotensin-aldosterone system; VEGF, vascular endothelial growth factor.
Paper: Acute Kidney Injury in Pediatric Diabetic Kidney Disease. Federica Piani, et al. Front Pediatr. 2021;9:668033. PMC8239177, F1
Pathway figure: Acute Kidney Injury in Pediatric Diabetic Kidney Disease
